Relations of Homo sapiens ST6GALNAC3 in Comparative Toxicogenomics Database, through Pathway Commons
This database curates links between chemicals and genes. Its gene-to-gene pairs are inferred by rule, often only because both genes are linked to the same chemical, so the cited papers may not show a direct effect.

ST6GALNAC3 has its expression controlled by NOG [PMID 27188386]; PPARA [PMID 19710929].
ST6GALNAC3 is affected by N(alpha)-methyl-L-tryptophan [PMID 31054353]; aflatoxin B1 [PMID 27153756]; aflatoxin M1 [PMID 30928695]; aristolochic acid A [PMID 33212167]; benzo[a]pyrene [PMID 27901495]; carbamazepine [PMID 25979313]; cisplatin [PMID 27392435]; cytarabine [PMID 21198554]; dorsomorphin [PMID 27188386]; doxorubicin [PMID 29803840]; pentanal [PMID 26079696]; pirinixic acid [PMID 19710929]; sunitinib [PMID 31533062]; triclosan [PMID 30510588]; valproic acid [PMID 23179753, 25979313, 26272509, 27188386, 28001369].